# RABGGTB
Organism: Homo sapiens
Modification: prenylation
Protein name: Geranylgeranyl transferase type-2 subunit beta

Substrates and sites (the sources may list a subunit or partner of the modifying enzyme):
- RAB11A: Cys212 [HPRD; PMID 9719562]; Cys213 [HPRD; PMID 9719562]